Possible Homo sapiens genes, matched automatically to the figure's text: WIF1, SOSTDC1, RHOA, PI3, APC, CTNNB1
Possible Mus musculus genes, matched automatically to the figure's text: Wif1, Sostdc1, Rhoa, Apc, Ctnnb1

Caption: The Wnt signaling pathway. The blue pathway is the canonical Wnt/β-catenin pathway. Wnts binding to its receptors from Fzd family stimulates the canonical pathway. The multi-protein complex is then inhibited and GSK3β is phosphorylated to an inactive form, leading to a block in β-catenin phosphorylation. Thus, cytoplasmic β-catenin is transported into the nucleus, binding to the promoter region of target genes with TCF/LEF. The green pathway is one non-canonical pathway, also called the Wnt/PCP pathway. Activation of the Wnt/PCP pathway requires the Wnt ligands (WNT4, WNT5A, and WNT11) to bind to the Fzd receptor without LRP 5/6 co-receptor prior to the activation of the Dsh/Dvl protein. Downstream RhoA and JNK cascades are then initiated. The orange pathway is the other non-canonical pathway, called the Wnt/Ca2+pathway. Binding Wnt ligands to the Fzd receptor promotes Dvl recruitment in complexes with heterotrimeric G-proteins. This activates PLC, resulting in inositol IP3 generation and subsequent Ca2+ release. The increased intracellular Ca2+ concentration activates Ca2+-dependent enzymes, such as CamkⅡ. The yellow proteins are endogenously secreted Wnt antagonists.
Paper: Wnt signaling in cervical cancer?. Min Yang, et al. J Cancer. 2018;9(7):1277-1286. PMC5907676, F1
Pathway figure: Wnt signaling pathway
